Text mining of the figure suggests these Homo sapiens genes: TAS1R2, GPR119, GIP, CAT

Caption: Nutrient sensing machinery in K- and L-cells. As in other endocrine cells, secretion is triggered by an elevation in cytosolic Ca2+, which promotes fusion of hormone containing vesicles with the plasma membrane. This can be achieved in different ways: (i) Uptake: (left) Electroneutral uptake of nutrients increases metabolic flux and elevates cytosolic ATP-levels. These close ATP-sensitive potassium channels (KATP), permitting depolarization of the plasma membrane and opening of voltage gated sodium and calcium channels (), leading to an elevation in cytosolic Ca2+. (right) Electrogenic transport of nutrients directly depolarizes the plasma membrane and triggers all the subsequent steps. (ii) Alternatively nutrients might trigger hormone release without ever entering the cell by interaction with surface sensors. Examples for this type of detection involve activation of ligand gated ion channels (hence electrogenic (left) and feeding into the same triggering pathway as the depolarizing transport mechanisms) or (right) electroneutral activation of second messenger cascades. Examples of transporters/receptors identified in incretin-secreting cells are given for each of these mechanisms, with the colours corresponding to the macronutrients detected (see text for details).
Paper: Molecular mechanisms underlying nutrient detection by incretin-secreting cells. Frank Reimann. Int Dairy J. 2010 Apr;20(4):236-242. PMC2825293, Fig. 2
Pathway figure: Nutrient sensing machinery in K- and L-cells
